Pathway figure: Mutant specific targeting of p110A/p85B through inhibitor specific degradation
Paper: Precision targeting of mutant PI3Kα in cancer by selective degradation. Bart Vanhaesebroeck, et al. Cancer Discov. ;12(1):20-22. PMC7612218, F1
Possible Homo sapiens genes, matched automatically to the figure's text: PIK3CA, CUX1, SART3, AKT1, AKT2, AKT3, ERBB2, PIK3R2

Caption: The PI3Kα complex is recruited to the plasma membrane by phosphorylated RTKs. Inhibition of PI3Kα by a non-mutant selective PI3K inhibitor (left panel) causes initial inhibition of PI3K pathway activity, however, feedback leads to increased RTK expression, which results in maintained PI3K signaling. For the p110α-mutant selective-degrading PI3K inhibitors inavolisib and taselisib (right panel), binding of the inhibitor to mutant p110α/p85β causes proteasome-mediated degradation downstream of activation by HER2/3. Degradation of p110α prevents feedback-mediated reactivation of the pathway, leading to sustained inhibition of mutant PI3K signalling. Shown is the binding of p85 to the HER2/HER3 RTK dimer, with the pYXXM motifs in HER3 functioning as docking sites for the SH2 domains of p85 (note that HER2 lacks such pYXXM motifs).
